iYO844: Transport (part 1 of 2)
Organism: Bacillus subtilis subsp. subtilis str. 168
244 reactions and 232 genes.

reaction | equation | compartment | EC | gene rule | PMID
3  UMP transport in via proton symport | 3 UMP [extracellular space] + H+ [extracellular space] ⇌ 3 UMP [cytosol] + H+ [cytosol] | several | - | - | -
5 Methylthio D ribose transport inout via proton symport | 5-Methylthio-D-ribose [extracellular space] + H+ [extracellular space] ⇌ 5-Methylthio-D-ribose [cytosol] + H+ [cytosol] | several | - | - | -
6 Phospho D gluconate transport inout via proton symport | 6-Phospho-D-gluconate [extracellular space] + H+ [extracellular space] ⇌ 6-Phospho-D-gluconate [cytosol] + H+ [cytosol] | several | - | - | -
2  hydroxymethyl phenol transport inout via proton symport | 2 Hydroxymethyl phenol [extracellular space] + H+ [extracellular space] ⇌ 2 Hydroxymethyl phenol [cytosol] + H+ [cytosol] | several | - | - | -
2 Phosphoglycolate transport inout via proton symport | 2-Phosphoglycolate [extracellular space] + H+ [extracellular space] ⇌ 2-Phosphoglycolate [cytosol] + H+ [cytosol] | several | - | - | -
D Glycerate 2 phosphate transport inout via proton symport | D-Glycerate 2-phosphate [extracellular space] + H+ [extracellular space] ⇌ D-Glycerate 2-phosphate [cytosol] + H+ [cytosol] | several | - | - | -
3  AMP transport inout via proton symport | 3 AMP [extracellular space] + H+ [extracellular space] ⇌ 3 AMP [cytosol] + H+ [cytosol] | several | - | - | -
3  CMP transport in via proton symport | 3 CMP [extracellular space] + H+ [extracellular space] ⇌ 3 CMP [cytosol] + H+ [cytosol] | several | - | - | -
Guanosine 3  phsophate transport inout via proton symport | Guanosine 3 phosphate [extracellular space] + H+ [extracellular space] ⇌ Guanosine 3 phosphate [cytosol] + H+ [cytosol] | several | - | - | -
3 Phospho D glycerate transport inout via proton symport | 3-Phospho-D-glycerate [extracellular space] + H+ [extracellular space] ⇌ 3-Phospho-D-glycerate [cytosol] + H+ [cytosol] | several | - | - | -
L arabinitol transport via passive diffusion | L Arabinitol [extracellular space] ⇌ L Arabinitol [cytosol] | several | - | - | -
Fructose 6 phosphate transport via phosphate antiport | D-Fructose 6-phosphate [extracellular space] + 2 Phosphate [cytosol] → D-Fructose 6-phosphate [cytosol] + 2 Phosphate [extracellular space] | several | - | - | -
L phenylalanine reversible transport via proton symport | H+ [extracellular space] + L-Phenylalanine [extracellular space] ⇌ H+ [cytosol] + L-Phenylalanine [cytosol] | several | - | - | -
Acetoacetate transport via proton symport | Acetoacetate [extracellular space] + H+ [extracellular space] ⇌ Acetoacetate [cytosol] + H+ [cytosol] | several | - | - | -
3 aminobutyrate transport in via proton symport | 3 aminobutanoic acid [extracellular space] + H+ [extracellular space] → 3 aminobutanoic acid [cytosol] + H+ [cytosol] | several | - | gabP | -
Iron (II) transport via ABC system | ATP [cytosol] + Fe2+ [extracellular space] + H2O [cytosol] → ADP [cytosol] + Fe2+ [cytosol] + H+ [cytosol] + Phosphate [cytosol] | several | - | feuA and feuB and feuC | -
N acetyl D mannosamine proton symport | N-Acetyl-D-mannosamine [extracellular space] + H+ [extracellular space] → N-Acetyl-D-mannosamine [cytosol] + H+ [cytosol] | several | - | - | -
N-acetylneuraminate proton symport | N-Acetylneuraminate [extracellular space] + H+ [extracellular space] → N-Acetylneuraminate [cytosol] + H+ [cytosol] | several | - | - | -
Allantoin transport in via proton symport | Allantoin [extracellular space] + H+ [extracellular space] → Allantoin [cytosol] + H+ [cytosol] | several | - | - | -
Acetate reversible transport via proton symport | Acetate [extracellular space] + H+ [extracellular space] ⇌ Acetate [cytosol] + H+ [cytosol] | several | - | - | -
Adenine transport in via proton symport | Adenine [extracellular space] + H+ [extracellular space] → Adenine [cytosol] + H+ [cytosol] | several | - | - | -
AMP transport inout via proton symport | AMP [extracellular space] + H+ [extracellular space] ⇌ AMP [cytosol] + H+ [cytosol] | several | - | - | -
D arabinose reversible transport | D Arabinose [extracellular space] ⇌ D Arabinose [cytosol] | several | - | - | -
L arginine phosphate transport inout via proton symport | L Arginine phosphate [extracellular space] + H+ [extracellular space] ⇌ L Arginine phosphate [cytosol] + H+ [cytosol] | several | - | - | -
Adenosine transport in via proton symport | Adenosine [extracellular space] + H+ [extracellular space] ⇌ Adenosine [cytosol] + H+ [cytosol] | several | - | yxlA | -
Antimonite  transporter via uniport | Antimonite Sb [cytosol] → Antimonite Sb [extracellular space] | several | - | arsB | -
L-arabinose transport via ABC system | L-Arabinose [extracellular space] + ATP [cytosol] + H2O [cytosol] → ADP [cytosol] + L-Arabinose [cytosol] + H+ [cytosol] + Phosphate [cytosol] | several | 3.6.3.17 | araN and araP and araQ | -
L-arabinose transport via proton symport | L-Arabinose [extracellular space] + H+ [extracellular space] → L-Arabinose [cytosol] + H+ [cytosol] | several | - | araE | -
L asparagine reversible transport via proton symport | L-Asparagine [extracellular space] + H+ [extracellular space] → L-Asparagine [cytosol] + H+ [cytosol] | several | - | - | -
L aspartate reversible transport via proton symport | L-Aspartate [extracellular space] + H+ [extracellular space] → L-Aspartate [cytosol] + H+ [cytosol] | several | - | - | -
Butanediol transport inout via proton symport | R R 2 3 Butanediol [extracellular space] + H+ [extracellular space] ⇌ R R 2 3 Butanediol [cytosol] + H+ [cytosol] | several | - | - | -
Chorismate transport inout via proton symport | Chorismate [extracellular space] + H+ [extracellular space] ⇌ Chorismate [cytosol] + H+ [cytosol] | several | - | - | -
2 oxoglutarate reversible transport via symport | 2-Oxoglutarate [extracellular space] + H+ [extracellular space] → 2-Oxoglutarate [cytosol] + H+ [cytosol] | several | - | maeS or yoaB | -
Citrulline reversible transport via proton symport | L-Citrulline [extracellular space] + H+ [extracellular space] → L-Citrulline [cytosol] + H+ [cytosol] | several | - | - | -
CMP transport inout via proton symport | CMP [extracellular space] + H+ [extracellular space] ⇌ CMP [cytosol] + H+ [cytosol] | several | - | - | -
CO2 transporter via diffusion | CO2 [extracellular space] ⇌ CO2 [cytosol] | several | - | - | -
D-alanine transport via proton symport | D-Alanine [extracellular space] + H+ [extracellular space] → D-Alanine [cytosol] + H+ [cytosol] | several | - | alaP or glnT or alsT | -
Arsenate transporter | Arsenate AsHO4 [cytosol] → Arsenate AsHO4 [extracellular space] | several | - | arsB | -
L alanine reversible transport via proton symport | L-Alanine [extracellular space] + H+ [extracellular space] → L-Alanine [cytosol] + H+ [cytosol] | several | - | alaP or glnT or alsT | -
Arsenite transporter via uniport | Arsenite AsH3O3 [cytosol] → Arsenite AsH3O3 [extracellular space] | several | - | ywrK or arsF or arsB | -
L-arginine transport via ABC system | L-Arginine [extracellular space] + ATP [cytosol] + H2O [cytosol] → ADP [cytosol] + L-Arginine [cytosol] + H+ [cytosol] + Phosphate [cytosol] | several | 3.6.3.21 | artP and artQ and artR | -
L arganine reversible transport via proton symport | L-Arginine [extracellular space] + H+ [extracellular space] → L-Arginine [cytosol] + H+ [cytosol] | several | - | lysP or rocE or rocC | -
Arsenobetaine transport in via ABC system | ARSENOBETAINE C5H11AsO2 [extracellular space] + ATP [cytosol] + H2O [cytosol] → ADP [cytosol] + ARSENOBETAINE C5H11AsO2 [cytosol] + H+ [cytosol] + Phosphate [cytosol] | several | - | (opuCA and opuCB and opuCC and opuCD) or (opuAA and opuAB and opuAC) | -
Cys Gly transport in via symport | Cys Gly [extracellular space] + H+ [extracellular space] → Cys Gly [cytosol] + H+ [cytosol] | several | - | - | -
L cystine transport via ABC system | ATP [cytosol] + L-Cystathionine [extracellular space] + H2O [cytosol] → ADP [cytosol] + L-Cystathionine [cytosol] + H+ [cytosol] + Phosphate [cytosol] | several | - | - | -
Arsenobetaine transport in via proton symport | ARSENOBETAINE C5H11AsO2 [extracellular space] + H+ [extracellular space] → ARSENOBETAINE C5H11AsO2 [cytosol] + H+ [cytosol] | several | - | opuD | -
L-cysteine transport via ABC system | ATP [cytosol] + L-Cysteine [extracellular space] + H2O [cytosol] → ADP [cytosol] + L-Cysteine [cytosol] + H+ [cytosol] + Phosphate [cytosol] | several | 3.6.3.21 | - | -
Dextrin transport in via proton symport | Dextrin [extracellular space] + H+ [extracellular space] → Dextrin [cytosol] + H+ [cytosol] | several | - | - | -
Dihydroxyacetone transport via facilitated diffusion | Dihydroxyacetone [extracellular space] ⇌ Dihydroxyacetone [cytosol] | several | - | - | -
Deoxyadenosine transport in via proton symport | Deoxyadenosine [extracellular space] + H+ [extracellular space] → Deoxyadenosine [cytosol] + H+ [cytosol] | several | - | yxlA | -
Bile acid transport in via sodium symport | Bile acid [extracellular space] + Sodium [extracellular space] → Bile acid [cytosol] + Sodium [cytosol] | several | - | yocS | -
L-carnitine transport via ABC system | ATP [cytosol] + L-Carnitine [extracellular space] + H2O [cytosol] → ADP [cytosol] + L-Carnitine [cytosol] + H+ [cytosol] + Phosphate [cytosol] | several | - | opuCA and opuCB and opuCC and opuCD | -
Chromate transport out via proton antiport | Chromate [cytosol] + H+ [extracellular space] → Chromate [extracellular space] + H+ [cytosol] | several | - | chrB or chrA | -
Butanesulfonate transport via ABC system | ATP [cytosol] + Butanesulfonate [extracellular space] + H2O [cytosol] → ADP [cytosol] + Butanesulfonate [cytosol] + H+ [cytosol] + Phosphate [cytosol] | several | - | ssuA and ssuB and ssuC | -
Cobalamin uptake in via ABC transport | ATP [cytosol] + Cob II alamin C62H88CoN13O14P [extracellular space] + H2O [cytosol] → ADP [cytosol] + Cob II alamin C62H88CoN13O14P [cytosol] + H+ [cytosol] + Phosphate [cytosol] | several | - | yvrA and yvrB and yvrC | -
Djenkolate transporter via ABC system | ATP [cytosol] + Djenkolate [extracellular space] + H2O [cytosol] → ADP [cytosol] + Djenkolate [cytosol] + H+ [cytosol] + Phosphate [cytosol] | several | - | - | -
Cadmium transport out via ABC system | ATP [cytosol] + Cadmium [cytosol] + H2O [cytosol] → ADP [cytosol] + Cadmium [extracellular space] + H+ [cytosol] + Phosphate [cytosol] | several | 3.6.3.46, 3.6.3.3 | pfeT or cadA | -
Deoxycytidine transport in via proton symport | Deoxycytidine [extracellular space] + H+ [extracellular space] → Deoxycytidine [cytosol] + H+ [cytosol] | several | - | nupC or nupG or yutK | -
DTMP transport inout via proton symport | DTMP [extracellular space] + H+ [extracellular space] ⇌ DTMP [cytosol] + H+ [cytosol] | several | - | - | -
Citrate transport in via Mn complex | Citrate [extracellular space] + H+ [extracellular space] + Manganese [extracellular space] → Citrate [cytosol] + H+ [cytosol] + Manganese [cytosol] | several | - | citM | -
Citrate reversible transport via symport | Citrate [extracellular space] + H+ [extracellular space] ⇌ Citrate [cytosol] + H+ [cytosol] | several | - | cimH or yraO | -
Citrate transport in via Ni complex | Citrate [extracellular space] + H+ [extracellular space] + Nickel [extracellular space] → Citrate [cytosol] + H+ [cytosol] + Nickel [cytosol] | several | - | citM | -
Copper export via ATPase | ATP [cytosol] + Copper [cytosol] + H2O [cytosol] → ADP [cytosol] + Copper [extracellular space] + H+ [cytosol] + Phosphate [cytosol] | several | 3.6.3.4 | copA or cutJ | -
Citrate transport in via Co complex | Citrate [extracellular space] + Co2+ [extracellular space] + H+ [extracellular space] → Citrate [cytosol] + Co2+ [cytosol] + H+ [cytosol] | several | - | citM | -
Folate transport via proton simport | Folate [extracellular space] + H+ [extracellular space] ⇌ Folate [cytosol] + H+ [cytosol] | several | - | - | -
Ethanol transport out via proton antiport | Ethanol [cytosol] + H+ [extracellular space] → Ethanol [extracellular space] + H+ [cytosol] | several | - | - | -
2-dehydro-3-deoxy-D-gluconate transport via proton symport, reversible | 2-Dehydro-3-deoxy-D-gluconate [extracellular space] + H+ [extracellular space] ⇌ 2-Dehydro-3-deoxy-D-gluconate [cytosol] + H+ [cytosol] | several | - | kdgT | -
Glucose 1 phosphate transport via phosphate antiport | D-Glucose 1-phosphate [extracellular space] + 2 Phosphate [cytosol] → D-Glucose 1-phosphate [cytosol] + 2 Phosphate [extracellular space] | several | - | - | -
Glucose-6-phosphate transport via phosphate antiport | D-Glucose 6-phosphate [extracellular space] + 2 Phosphate [cytosol] → D-Glucose 6-phosphate [cytosol] + 2 Phosphate [extracellular space] | several | - | - | -
D glucosamine 6 phosphate reversible uniport | D-Glucosamine 6-phosphate [extracellular space] ⇌ D-Glucosamine 6-phosphate [cytosol] | several | - | - | -
D galactose transport in via proton symport | D-Galactose [extracellular space] + H+ [extracellular space] → D-Galactose [cytosol] + H+ [cytosol] | several | - | araE | -
Ethanesulfonate transport via ABC system | ATP [cytosol] + Ethanesulfonate [extracellular space] + H2O [cytosol] → ADP [cytosol] + Ethanesulfonate [cytosol] + H+ [cytosol] + Phosphate [cytosol] | several | - | ssuA and ssuB and ssuC | -
Gamma butyrobetaine transport in via ABC system | ATP [cytosol] + Gamma-butyrobetaine [extracellular space] + H2O [cytosol] → ADP [cytosol] + Gamma-butyrobetaine [cytosol] + H+ [cytosol] + Phosphate [cytosol] | several | - | opuCA and opuCB and opuCC and opuCD | -
D glutamate transport in via proton symport | D-Glutamate [extracellular space] + H+ [extracellular space] → D-Glutamate [cytosol] + H+ [cytosol] | several | - | - | -
Glyoxylate transport in via proton symport | Glyoxylate [extracellular space] + H+ [extracellular space] → Glyoxylate [cytosol] + H+ [cytosol] | several | - | - | -
Glycogen transport in | Glycogen [extracellular space] → Glycogen [cytosol] | several | - | - | -
Ferric iron uptake, plasma membrane | Iron (Fe3+) [extracellular space] → Iron (Fe3+) [cytosol] | several | - | efeU and efeM and efeB | -
Iron  III  dicitrate transport via ABC system | ATP [cytosol] + 2 Citrate [extracellular space] + Iron (Fe3+) [extracellular space] + H2O [cytosol] → ADP [cytosol] + 2 Citrate [cytosol] + Iron (Fe3+) [cytosol] + H+ [cytosol] + Phosphate [cytosol] | several | - | sxzA and sxzY and sxzZ | -
Glycine reversible transport via proton symport | Glycine [extracellular space] + H+ [extracellular space] ⇌ Glycine [cytosol] + H+ [cytosol] | several | - | - | -
Ferroxamine transport via ABC system | ATP [cytosol] + Ferroxamine C25H46FeN6O8 [extracellular space] + H2O [cytosol] → ADP [cytosol] + Ferroxamine C25H46FeN6O8 [cytosol] + H+ [cytosol] + Phosphate [cytosol] | several | - | fhuB and fhuC and fhuG and frxB | -
GMP transport inout via proton symport | GMP [extracellular space] + H+ [extracellular space] ⇌ GMP [cytosol] + H+ [cytosol] | several | - | - | -
H2O transport via diffusion | H2O [extracellular space] ⇌ H2O [cytosol] | several | - | - | -
Formate transport in via proton symport | Formate [extracellular space] + H+ [extracellular space] ⇌ Formate [cytosol] + H+ [cytosol] | several | - | yrhG | -
Guanosine transport in via proton symport | Guanosine [extracellular space] + H+ [extracellular space] ⇌ Guanosine [cytosol] + H+ [cytosol] | several | - | yxlA | -
Dipeptide transport via ABC system  ala asp | Ala L asp L [extracellular space] + ATP [cytosol] + H2O [cytosol] → ADP [cytosol] + Ala L asp L [cytosol] + H+ [cytosol] + Phosphate [cytosol] | several | - | dppB and dppC and dppD and dppE | -
Glycine betaine transport via proton symport, reversible | Glycine betaine [extracellular space] + H+ [extracellular space] ⇌ Glycine betaine [cytosol] + H+ [cytosol] | several | - | opuD | -
Fumarate reversible transport via symport | Fumarate [extracellular space] + H+ [extracellular space] ⇌ Fumarate [cytosol] + H+ [cytosol] | several | - | maeS or dctP | -
D-glucarate transport via proton symport, reversible | D-Glucarate [extracellular space] + H+ [extracellular space] → D-Glucarate [cytosol] + H+ [cytosol] | several | - | gudP | -
D-glucuronate transport via proton symport, reversible | D-Glucuronate [extracellular space] + H+ [extracellular space] → D-Glucuronate [cytosol] + H+ [cytosol] | several | - | exuT | -
D-glucose transport in via proton symport | D-Glucose [extracellular space] + H+ [extracellular space] → D-Glucose [cytosol] + H+ [cytosol] | several | - | glcP | -
Galactarate transport in via proton symport | D Galactarate [extracellular space] + H+ [extracellular space] → D Galactarate [cytosol] + H+ [cytosol] | several | - | gudP | -
L-glutamine transport via ABC system | ATP [cytosol] + L-Glutamine [extracellular space] + H2O [cytosol] → ADP [cytosol] + L-Glutamine [cytosol] + H+ [cytosol] + Phosphate [cytosol] | several | 3.6.3.21 | (tcyC and tcyB and tcyA) or (glnH and glnM and glnP and glnQ) | -
D-galacturonate transport via proton symport, reversible | D-Galacturonate [extracellular space] + H+ [extracellular space] → D-Galacturonate [cytosol] + H+ [cytosol] | several | - | exuT | -
Na+/glutamate symport | L-Glutamate [extracellular space] + Sodium [extracellular space] → L-Glutamate [cytosol] + Sodium [cytosol] | several | - | tcyP or gltT | -
L glutamate transport via proton symport  reversible | L-Glutamate [extracellular space] + H+ [extracellular space] → L-Glutamate [cytosol] + H+ [cytosol] | several | - | gltT or gltP | -
Glycerol 3 phosphate transport in via proton symport | Glycerol 3-phosphate [extracellular space] + H+ [extracellular space] → Glycerol 3-phosphate [cytosol] + H+ [cytosol] | several | - | glpT | -
D gluconate transport via proton symport | D Gluconate [extracellular space] + H+ [extracellular space] → D Gluconate [cytosol] + H+ [cytosol] | several | - | gntP or yojA | -
Glycolate transport via proton symport, reversible | Glycolate [extracellular space] + H+ [extracellular space] ⇌ Glycolate [cytosol] + H+ [cytosol] | several | - | lctP or lutP | -
Hydroquinone transport inout via proton symport | H+ [extracellular space] + Hydroquinone [extracellular space] ⇌ H+ [cytosol] + Hydroquinone [cytosol] | several | - | - | -
Glycerol transport via channel | Glycerol [cytosol] ⇌ Glycerol [extracellular space] | several | - | glpF | -
Hexanesulfonate transport via ABC system | ATP [cytosol] + H2O [cytosol] + Hexanesulfonate [extracellular space] → ADP [cytosol] + H+ [cytosol] + Hexanesulfonate [cytosol] + Phosphate [cytosol] | several | - | ssuA and ssuB and ssuC | -
Isocitrate transport inout via proton symport | H+ [extracellular space] + Isocitrate [extracellular space] ⇌ H+ [cytosol] + Isocitrate [cytosol] | several | - | citM | -
Deoxyribose transport via ABC system | ATP [cytosol] + Deoxyribose [extracellular space] + H2O [cytosol] → ADP [cytosol] + Deoxyribose [cytosol] + H+ [cytosol] + Phosphate [cytosol] | several | - | rbsA and rbsB and rbsC and rbsD | -
Hypoxanthine reversible transport via proton symport | H+ [extracellular space] + Hypoxanthine [extracellular space] → H+ [cytosol] + Hypoxanthine [cytosol] | several | - | pbuG or pbuO | -
Guanine reversible transport via proton symport | Guanine [extracellular space] + H+ [extracellular space] → Guanine [cytosol] + H+ [cytosol] | several | - | pbuG or pbuO | -
Mercury transport | Mercury charged 2 Hg [extracellular space] ⇌ Mercury charged 2 Hg [cytosol] | several | - | copZ | -
L histidine reversible transport via proton symport | H+ [extracellular space] + L-Histidine [extracellular space] → H+ [cytosol] + L-Histidine [cytosol] | several | - | hutM or ybgF | -
L isoleucine reversible transport via proton symport | H+ [extracellular space] + L-Isoleucine [extracellular space] → H+ [cytosol] + L-Isoleucine [cytosol] | several | - | brnQ or (azlC and azlD) or braB | -
Inositol transport in via proton symport | H+ [extracellular space] + Myo-Inositol [extracellular space] → H+ [cytosol] + Myo-Inositol [cytosol] | several | - | iolT or iolF | -
Lanthionine transport via ABC system | ATP [cytosol] + H2O [cytosol] + Lanthionine [extracellular space] → ADP [cytosol] + H+ [cytosol] + Lanthionine [cytosol] + Phosphate [cytosol] | several | - | - | -
Lipoic acid transport via ABC system | ATP [cytosol] + H2O [cytosol] + Lipoate [extracellular space] → ADP [cytosol] + H+ [cytosol] + Lipoate [cytosol] + Phosphate [cytosol] | several | - | - | -
Maltotriose transport via ABC system | ATP [cytosol] + H2O [cytosol] + Maltotriose [extracellular space] → ADP [cytosol] + H+ [cytosol] + Maltotriose [cytosol] + Phosphate [cytosol] | several | 3.6.3 | - | -
D malate transport in via proton symport | H+ [extracellular space] + D-Malate [extracellular space] → H+ [cytosol] + D-Malate [cytosol] | several | - | - | -
MAN1P transport inout via proton symport | H+ [extracellular space] + D-Mannose 1-phosphate [extracellular space] ⇌ H+ [cytosol] + D-Mannose 1-phosphate [cytosol] | several | - | - | -
MAN6P transport inout via proton symport | H+ [extracellular space] + D-Mannose 6-phosphate [extracellular space] ⇌ H+ [cytosol] + D-Mannose 6-phosphate [cytosol] | several | - | - | -
Melibiose transport in via symport | H+ [extracellular space] + Melibiose [extracellular space] → H+ [cytosol] + Melibiose [cytosol] | several | - | - | -
Nicotinic acid transport | Nicotinate [extracellular space] → Nicotinate [cytosol] | several | - | - | -
L malate reversible transport via proton symport | H+ [extracellular space] + L-Malate [extracellular space] → H+ [cytosol] + L-Malate [cytosol] | several | - | dctP or cimH or maeS | -
Ethanolamine transport inout via proton symport | Ethanolamine [extracellular space] + H+ [extracellular space] ⇌ Ethanolamine [cytosol] + H+ [cytosol] | several | - | yxeR | -
Cysteate transport via ABC system | L-Cysteate [extracellular space] + ATP [cytosol] + H2O [cytosol] → L-Cysteate [cytosol] + ADP [cytosol] + H+ [cytosol] + Phosphate [cytosol] | several | - | ssuA and ssuB and ssuC | -
D mannose transport in via proton symport | H+ [extracellular space] + D-Mannose [extracellular space] → H+ [cytosol] + D-Mannose [cytosol] | several | - | glcP | -
MOPS transport via ABC system | ATP [cytosol] + H2O [cytosol] + MOPS [extracellular space] → ADP [cytosol] + H+ [cytosol] + MOPS [cytosol] + Phosphate [cytosol] | several | - | ssuA and ssuB and ssuC | -
L leucine reversible transport via proton symport | H+ [extracellular space] + L-Leucine [extracellular space] ⇌ H+ [cytosol] + L-Leucine [cytosol] | several | - | (azlC and azlD) or braB or brnQ | -
O2 transport  diffusion | O2 [extracellular space] ⇌ O2 [cytosol] | several | - | - | -
L methionine S oxide transport via ABC system | ATP [cytosol] + H2O [cytosol] + L Methionine S oxide [extracellular space] → ADP [cytosol] + H+ [cytosol] + L Methionine S oxide [cytosol] + Phosphate [cytosol] | several | - | (metQ and metP and metN) or (tcyJ and tcyK and tcyL and tcyM and tcyN) | -
D-methionine transport via ABC system | ATP [cytosol] + H2O [cytosol] + D-Methionine [extracellular space] → ADP [cytosol] + H+ [cytosol] + D-Methionine [cytosol] + Phosphate [cytosol] | several | - | (tcyJ and tcyK and tcyL and tcyM and tcyN) or (metQ and metP and metN) | -
Lactose transport via ABC system (import) | ATP [cytosol] + H2O [cytosol] + Lactose [extracellular space] → ADP [cytosol] + H+ [cytosol] + Lactose [cytosol] + Phosphate [cytosol] | several | - | yesO and rhgP and rhgQ | -
Palatinose transport in via proton symport | H+ [extracellular space] + Palatinose [extracellular space] → H+ [cytosol] + Palatinose [cytosol] | several | - | - | -